Pathway figure: Effect of Hypoxia in the Transcriptomic Profile of Lung Fibroblasts from Idiopathic Pulmonary Fibrosis
Paper: Effect of Hypoxia in the Transcriptomic Profile of Lung Fibroblasts from Idiopathic Pulmonary Fibrosis. Yair Romero, et al. Cells. 2022 Oct;11(19):3014. PMC9564151, F4

Caption: HIF-1α Signaling Pathways in control Fibroblasts. Colored nodes refer to differentially expressed genes found in our dataset control fibroblasts hypoxia vs. normoxia (green down-regulated; red up-regulated). Uncolored nodes were not identified as differentially expressed in our experiment and were integrated into the computationally generated IPA networks. This figure was created with Ingenuity Pathway Analysis, Version 2000–2022 QIAGEN. For further information about the symbols, please go through their web page: https://qiagen.secure.force.com/KnowledgeBase/articles/Knowledge/Legend.
